Enflurane
Rattus norvegicus, Comparative Toxicogenomics Database, MeSH D004737

Enflurane results in increased expression of mRNA:
- Cxcl2, Ifng, Il1b, Tnf (PMID 10422944)

Interactions in context:
- CACNA1I protein affects the susceptibility to Enflurane (PMID 15644869)

Effects on cell and tissue processes:
- Enflurane results in decreased regulation of blood pressure, in Muscle, Skeletal (PMID 11230718)
- Enflurane results in decreased regulation of heart rate, in Muscle, Skeletal (PMID 11230718)
- [Enflurane co-treated with Lipopolysaccharides] results in increased vasoconstriction, in Muscle, Skeletal (PMID 11230718)
- Enflurane results in increased vasoconstriction, in Aorta, Thoracic (PMID 2751124)
- Indomethacin promotes the reaction [Enflurane results in increased vasoconstriction], in Aorta, Thoracic (PMID 2751124)
- Enflurane inhibits the reaction [Calcimycin results in increased vasodilation], in Aorta (PMID 1599087)
- Enflurane inhibits the reaction [Methacholine Chloride results in increased vasodilation], in Aorta (PMID 1599087)
- Enflurane results in increased vasodilation, in Aorta, Thoracic (PMID 2751124)
- Enflurane results in increased vasodilation, in Muscle, Skeletal (PMID 11230718)
